Pathway: pentose phosphate pathway
Organism: Bartonella tribocorum (strain DSM 28219 / CCUG 45778 / CIP 105476 / IBS 506)

Class: Carbohydrate degradation

Sub-pathway: D-glyceraldehyde 3-phosphate and beta-D-fructose 6-phosphate from D-ribose 5-phosphate and D-xylulose 5-phosphate (non-oxidative stage)
Step 2 of 3: Transaldolase, gene tal (BT_2476), UniProt A9IYY3, EC 2.2.1.2
  D-sedoheptulose 7-phosphate + D-glyceraldehyde 3-phosphate = D-erythrose 4-phosphate + beta-D-fructose 6-phosphate [RHEA:17053]
  Location: Cytoplasm
  Function: Transaldolase involved in the non-oxidative phase in the pentose phosphate pathway. Catalyzes the reversible conversion of sedoheptulose-7-phosphate and D-glyceraldehyde 3-phosphate into erythrose-4-phosphate and beta-D-fructose 6-phosphate. Transaldolase is important for the balance of metabolites in the pentose-phosphate pathway.
  Evidence for the pathway: by sequence model
